Curated chemical-gene interactions, Comparative Toxicogenomics Database
Organism: Oryctolagus cuniculus

Interactions in context:
- DHRS11 protein results in increased reduction of the compound (PMID 30926317)

Compound: androstane-3,17-dione (MeSH C006576)
